Target: COX4I1
Organism: Homo sapiens
Identifier: P13073
Protein name: Cytochrome c oxidase subunit 4 isoform 1, mitochondrial

Regulation collected from pathway and interaction resources:
1. CMC1+COA1+COA3+COX14+TIMM21 complex activates COX4I1 [SIGNOR; PMID 23260140]
2. HIF1A (Hypoxia-inducible factor 1-alpha) induces transcription of COX4I1 [GEREDB, TFe, DoRothEA confidence A; PMID 17418790]
3. PPARGC1A (Peroxisome proliferator-activated receptor gamma coactivator 1-alpha) induces transcription of COX4I1 [SIGNOR; PMID 23021218]
4. Transcription factors without a cited paper, each induces transcription of COX4I1: ETS1 [PAZAR, RegNetwork, TFactS, TRED, DoRothEA confidence A]; GABPA [TFactS]; SP1 [RegNetwork, TFactS, TRED, DoRothEA confidence D]

Intercellular roles and location: intracellular, transmembrane, transmembrane predicted